# (S)-2-hydroxypropylphosphonic acid epoxidase
EC 1.11.1.23
Class: Oxidoreductases > Acting on a peroxide as acceptor > Peroxidases
Systematic name: (S)-2-hydroxypropylphosphonate:hydrogen-peroxide epoxidase
Also called: HPP epoxidase; HppE; 2-hydroxypropylphosphonic acid epoxidase; Fom4; (S)-2-hydroxypropylphosphonate epoxidase

Reaction:
* (S)-2-hydroxypropylphosphonate + H2O2 = (1R,2S)-1,2-epoxypropylphosphonate + 2 H2O

Reactions in KEGG:
* (S)-2-Hydroxypropylphosphonate + Hydrogen peroxide <=> Fosfomycin + 2 H2O (R08863)

Substrates:
* (S)-2-hydroxypropylphosphonate; H2O2

Products:
* (1R,2S)-1,2-epoxypropylphosphonate; H2O

Pathways:
* Biosynthesis of various antibiotics (map00998)
* Metabolic pathways (map01100)
* Biosynthesis of secondary metabolites (map01110)

Comment:
* This is the last enzyme in the biosynthetic pathway of fosfomycin, a broad-spectrum antibiotic produced by certain Streptomyces species. Contains non heme iron that forms a iron(IV)-oxo (ferryl) complex with hydrogen peroxide, which functions as a proton abstractor from the substrate [7].

Orthologs:
* (S)-2-hydroxypropylphosphonic acid epoxidase (hppE, K22392)
* (S)-2-hydroxypropylphosphonic acid epoxidase (fom4, K12903)

History:
* EC 1.11.1.23 created 2011 as EC 1.14.19.7, transferred 2014 to EC 1.11.1.23

References:
* Munos JW et al. Purification and characterization of the epoxidase catalyzing the formation of fosfomycin from Pseudomonas syringae. Biochemistry 47:8726-35 (2008) PMID:18656958
* Yan F et al. Determination of the substrate binding mode to the active site iron of (S)-2-hydroxypropylphosphonic acid epoxidase using 17O-enriched substrates and substrate analogues. Biochemistry 46:12628-38 (2007) PMID:17927218
* Hidaka T et al. Cloning and nucleotide sequence of fosfomycin biosynthetic genes of Streptomyces wedmorensis. Mol Gen Genet 249:274-80 (1995) PMID:7500951
* Liu P et al. Oxygenase activity in the self-hydroxylation of (s)-2-hydroxypropylphosphonic acid epoxidase involved in fosfomycin biosynthesis. J Am Chem Soc 126:10306-12 (2004) PMID:15315444
* Higgins LJ et al. Structural insight into antibiotic fosfomycin biosynthesis by a mononuclear iron  enzyme. Nature 437:838-44 (2005) PMID:16015285
* Cameron S et al. Initiating a crystallographic analysis of recombinant (S)-2-hydroxypropylphosphonic acid epoxidase from Streptomyces wedmorensis. Acta Crystallogr Sect F Struct Biol Cryst Commun 61:534-6 (2005) PMID:16511089
* Wang C et al. Evidence that the fosfomycin-producing epoxidase, HppE, is a non-heme-iron peroxidase. Science 342:991-5 (2013) PMID:24114783
